calcineurin signaling enabled by ndufa7 (D. rerio)
Organism: Danio rerio
Type: Gene Ontology causal activity model

Activities:
1. activity of ndufa7 [mutant phenotype: PMID 32989924]
   is causally upstream of or within heart development [mutant phenotype: PMID 32989924]

2. activity of ndufa7 [mutant phenotype: PMID 32989924]
   is causally upstream of or within regulation of calcineurin-mediated signaling [mutant phenotype: PMID 32989924]

Gene products: ndufa7